Virtual Cell model, repository virtualcell/vcdb: Goldbeter 1991 explicit

cloned from 'Goldbeter 1991 explicit' owned by user raquell
cloned from 'Goldbeter 1991 explicit' owned by user BioModelsNet.

The reaction equations have been modified from the SBML export equations by the removal of a translation factor (SBML_Factor). The parameter values were adjusted to allow the removal of the SBML translation produced concentration factors. 

The values and behaviors are identical to the original Goldbeter 1991 explicit model contained within the Shared Model Database.


Species
- C: initial 0.01
- M: initial 0.01
- X: initial 0.01
- MI: initial 0.99
- XI: initial 0.99

Reactions
1. Protease Mediated Degradation: C => (nothing)
   modifier: X (raises the rate)
   rate = (vd * pow((C + Kd), - 1.0) * C * X)
   with Kd = 0.02 M, vd = 0.25 s-1
   in cell
2. Default Degradation: C => (nothing)
   rate = (kd * C)
   with kd = 0.01 s-1
   in cell
3. Inactivation of M: M <=> MI
   rate = (V2 * pow((K2 + M), - 1.0) * M)
   with K2 = 0.005 M, V2 = 1.5 1000 mol.m-3.s-1
   in cell
4. Synthesis: (nothing) => C
   rate = vi
   with vi = 0.025 1000 mol.m-3.s-1
   in cell
5. Activation of Protease X: XI <=> X
   modifier: M
   rate = (V3 * pow((K3 + XI), - 1.0) * XI)
   with K3 = 0.005 M, V3 = (VM3 * M) 1000 mol.m-3.s-1, VM3 = 1 s-1
   in cell
6. Inactivation of Protease X: X <=> XI
   rate = (V4 * pow((K4 + X), - 1.0) * X)
   with K4 = 0.005 M, V4 = 0.5 1000 mol.m-3.s-1
   in cell
7. Activation of M: MI <=> M
   modifier: C
   rate = (V1 * pow((K1 + MI), - 1.0) * MI)
   with K1 = 0.005 M, V1 = (VM1 * pow((C + Kc), - 1.0) * C) 1000 mol.m-3.s-1, Kc = 0.5 M, VM1 = 3 1000 mol.m-3.s-1
   in cell